Regulator: SMAD1
Type: protein
Organism: Homo sapiens
Identifier: Q15797
Protein name: SMAD family member 1

Targets:
1. SMAD1 up-regulates Differentiation (phenotype) (indirect). PMID 23993924
2. SMAD1 up-regulates DVL1 by binding. PMID 16621789
3. SMAD1 up-regulates RUNX2 by binding. PMID 22298955
4. SMAD1 up-regulates SMAD4 by binding; acting in SMAD1/4. PMID 21454478
5. SMAD1 is a component of SMAD1/4 (complex). PMID 9436979, PMID 8893010
6. SMAD1 up-regulates SMAD4 by phosphorylation; acting in SMAD1/4. PMID 20957627
7. SMAD1 up-regulates the quantity of GADD45G by transcriptional regulation. PMID 22219353
8. SMAD1 up-regulates the quantity of GATA3 by transcriptional regulation. PMID 22219353
9. SMAD1 up-regulates the quantity of HAND1 by transcriptional regulation. PMID 22219353
10. SMAD1 increases the expression of PPARG by transcriptional regulation (indirect). PMID 12589053
11. SMAD1 up-regulates the quantity of SATB2 by transcriptional regulation. PMID 22219353
12. SMAD1 up-regulates the quantity of SMAD6 by transcriptional regulation. PMID 22219353